PRPF38A (PRP38 pre-mRNA processing factor 38 (yeast) domain containing A)
Signalling relations curated in SPIKE. Organism: Homo sapiens.

- Interacts with: GTF3C1 (IP) [PMID 16169070]; POLA2 (IP) [PMID 16169070]